PPP4R1L (Homo sapiens): relations recorded in Comparative Toxicogenomics Database
This database curates links between chemicals and genes. Its gene-to-gene pairs are inferred by rule, often only because both genes are linked to the same chemical, so the cited papers may not show a direct effect.

PPP4R1L has its state changed by AQP7 [PMID 11972053, 32406909]; AQP9 [PMID 11972053, 19341753, 32406909]; AS3MT [PMID 28537708, 32406909]; CTSL [PMID 23968587, 32406909]; GSTO1 [PMID 16930657, 32406909]; PNP [PMID 12928150, 19248796, 32406909]; SLCO1B1 [PMID 16479312, 32406909].
PPP4R1L is affected by Aflatoxin B2 alpha [PMID 30157460]; CGP 52608 [PMID 28238834]; arsenite(3-) [PMID 32406909]; benzo[a]pyrene [PMID 32234424]; bisphenol A [PMID 31601247]; fulvestrant [PMID 31601247]; methyl methanesulfonate [PMID 23649840]; polychlorobiphenyl [PMID 21334430]; sodium arsenite [PMID 34032870]; sunitinib [PMID 31533062]; valproic acid [PMID 29154799].
PPP4R1L is in a complex with G3BP1; RORA.